SLC25A21
Organism: Homo sapiens
Identifier: Q9BQT8
Protein name: Mitochondrial 2-oxodicarboxylate carrier

Regulation collected from pathway and interaction resources:
AR (Androgen receptor) regulates transcription of SLC25A21 [HTRIdb; PMID 20610535]
Transcription factors without a cited paper, each regulates transcription of SLC25A21: TFAP2A [ReMap, RegNetwork, TRED, DoRothEA confidence B]

Intercellular roles and location: intracellular, receptor, transmembrane